A glycan

Properties:
Mass: 767.7
Composition: (Glc)1 (GlcNAc)1 (Lgro-glcHep)2

Name of this glycan: (Glc)1 (GlcNAc)1 (Lgro-glcHep)2
KEGG glycan G08297

Cross-references:
CCSD
GlyTouCan: G76332XY
JCGGDB: JCGG-STR026146
